Relations of Homo sapiens RGPD5 in Comparative Toxicogenomics Database, through Pathway Commons
Pathway Commons computed the links between genes from records about chemicals. Many just mean that two genes share a chemical or a treatment in the cited papers.

RGPD5 is affected by 3-methylcholanthrene [PMID 20348232]; Arsenic Trioxide [PMID 22521957]; CGP 52608 [PMID 28238834]; N(alpha)-methyl-L-tryptophan [PMID 31054353]; Resveratrol [PMID 23557933]; benzo[a]pyrene [PMID 25690898]; caffeine [PMID 35688186]; clorgyline [PMID 19691856]; copper(II) sulfate [PMID 19549813]; doxorubicin [PMID 29803840]; formaldehyde [PMID 20655997]; valproic acid [PMID 29154799].
RGPD5 is in a complex with AHR; RORA.